# cathepsin L
KEGG ortholog K01365
Symbol: CTSL
EC: 3.4.22.15

[Pathways]
  Autophagy - animal (map04140)
  Lysosome (map04142)
  Phagosome (map04145)
  Apoptosis (map04210)
  Antigen processing and presentation (map04612)
  Proteoglycans in cancer (map05205)
  Rheumatoid arthritis (map05323)
  Fluid shear stress and atherosclerosis (map05418)

[Functional classification]
  KEGG Orthology (KO) > Brite Hierarchies > Protein families: metabolism > Peptidases and inhibitors
  KEGG Orthology (KO) > Brite Hierarchies > Protein families: genetic information processing > Chaperones and folding catalysts
  KEGG Orthology (KO) > Brite Hierarchies > Protein families: signaling and cellular processes > Glycosylphosphatidylinositol (GPI)-anchored proteins
  Enzymes > 3. Hydrolases > 3.4  Acting on peptide bonds (peptidases) > 3.4.22  Cysteine endopeptidases > 3.4.22.15  cathepsin L
  Peptidases and inhibitors > Cysteine peptidases > Family C1: papain family
  Chaperones and folding catalysts > Intramolecular chaperones > Papain family
  Glycosylphosphatidylinositol (GPI)-anchored proteins > Others

[Genes in model organisms]
  Homo sapiens (human): CTSL
  Mus musculus (house mouse): Ctsl
  Drosophila melanogaster (fruit fly): CtsL3, CtsL1
  Caenorhabditis elegans (nematode): cpl-1
  Rattus norvegicus (rat): Ctsl
  Danio rerio (zebrafish): si:dkey-239j18.3, zgc:174154, ctslb, ctsla, si:dkey-239j18.2, ctsl.1, si:dkey-26g8.5, cts12, zgc:174153, zgc:174855

[References]
  Ritonja A et al. Amino acid sequences of the human kidney cathepsins H and L. FEBS Lett 228:341-5 (1988) PMID:3342889
  Gal S and Gottesman MM. Isolation and sequence of a cDNA for human pro-(cathepsin L). Biochem J 253:303-6 (1988) PMID:3421948
  Boujrad N et al. Identification of a stimulator of steroid hormone synthesis isolated from testis. Science 268:1609-12 (1995) PMID:7777858
